Schematic representation of antiangiogenic activity of genistein (Gen) in cancer
Molecular Mechanisms of Action of Genistein in Cancer: Recent Advances. Hardeep Singh Tuli, et al. Front Pharmacol. 2019;10:1336. PMC6910185, F6

Schematic representation of antiangiogenic activity of genistein (Gen) in cancer. Genistein inactivates each of mitogen-activated protein kinases (MAPK), activator protein-1 (AP-1), Akt/NF-κB, and Erk1/2 pathways, which abolished the downstream matrix metalloproteinase-9 (MMP-9) synthesis at the transcription level that declines the proteolytic activity and impairs the cellular migration. Although focal adhesion kinase (FAK) would prevent apoptosis through inactivation of the cytosolic phospholipase A2 (PLA2) and p53, but it would mediate apoptosis through the activation of PI3K/Act pathway. Genistein inhibits the activation of proangiogenic proteins (ERK/Akt/mTOR). Genistein could prevent cell differentiation and proliferation by increasing the activity of the tumor suppressor PTEN, which blocks Akt activation though PI3K dephosphorylation, and also dephosphorylate PIP3 into phosphatidylinositol 4,5-bisphosphate (PIP2). Genistein also prevents metastasis and enforces cancer cells to colonization in their site by phosphoprotein (VASP) upregulation. Since, VASP activates the extracellular matrix (ECM)-mediated β1-integrin-FAK-RhoA–YAP1-TAZ signaling to enhance YAP1/TAZ protein abundance. Genistein inactivates the epithelial–mesenchymal-transition (EMT) proteins, which promotes metastasis, including the proangiogenesis factors HIF-1α and vascular endothelial growth factor (VEGF), all are upregulated by hypoxia. Genistein downregulates PI3K/Akt/HIF-1α and NF-κB signaling pathways. Cycloxygenase-2 (COX-2) regulates the production of prostaglandin E2 (PGE2) from arachidonic acid (AA). PGE2-pAkt axis is involved in regulation of MMP-2 activity, which, in turn, induces angiogenesis.

Text mining of the figure suggests these Homo sapiens genes: PTEN, VASP, RHOA, RHO, SRC, CDH1, YAP1, MTOR, STAT3, MDM2, FOS
Text mining of the figure suggests these Mus musculus genes: Hif1a, Pten, Vasp, Rhoa, Rho, Src, Cdh1, Yap1, Mtor, Stat3, Pt, Mdm2, Fos
